superpathway of adenosine nucleotides de novo biosynthesis I (MetaCyc pathway)

6 reactions in ModelSEED biochemistry, ordered through shared intermediates.

1. ATP + AMP <=> 2 ADP
  ATP:AMP phosphotransferase, rxn00097; EC 2.7.4.3; dG'0 -0.4 +/- 0.3 kcal/mol (openTECR)
2. GTP + L-Aspartate + IMP <=> Phosphate + GDP + 2 H+ + Adenylosuccinate
  IMP:L-aspartate ligase (GDP-forming), rxn00838; EC 6.3.4.4; dG'0 -0.7 +/- 0.0 kcal/mol (openTECR)
3. Adenylosuccinate <=> AMP + Fumarate
  N6-(1,2-dicarboxyethyl)AMP AMP-lyase (fumarate-forming), rxn00800; EC 4.3.2.2; dG'0 3.0 +/- 0.2 kcal/mol (openTECR)
4. ADP => ATP + dADP
  unnamed reaction, rxn45359
5. ATP + dADP <=> ADP + dATP
  ATP:dADP phosphotransferase, rxn00839; EC 2.7.4.6; dG'0 1.5 +/- 0.5 kcal/mol (eQuilibrator)
6. H2O + dADP + Ox-Thioredoxin <=> ADP + Red-Thioredoxin
  ADPREDUCT-RXN.c, rxn19077; EC 1.17.4.1

Classes: Purine Nucleotide De Novo Biosynthesis; Purine Nucleotide Salvage; Purine Nucleotide Biosynthesis; Nucleoside and Nucleotide Biosynthesis

Contained in: superpathway of adenosine nucleotides de novo biosynthesis II; superpathway of purine nucleotide salvage; superpathway of purine nucleotides de novo biosynthesis I; superpathway of purine nucleotides de novo biosynthesis II; superpathway of histidine, purine, and pyrimidine biosynthesis

Contains: adenosine deoxyribonucleotides de novo biosynthesis; adenosine ribonucleotides de novo biosynthesis